Reaction catalysed:
- a beta-D-GlcNAc-(1->3)-beta-D-Gal-(1->4)-beta-D-Glc-(1<->1)-Cer(d18:1(4E)) + UDP-alpha-D-galactose = a neolactoside nLc4Cer(d18:1(4E)) + UDP + H(+)
Rhea reactions: a beta-D-GlcNAc-(1->3)-beta-D-Gal-(1->4)-beta-D-Glc-(1<->1)-Cer(d18:1(4E)) + UDP-alpha-D-galactose = a neolactoside nLc4Cer(d18:1(4E)) + UDP + H(+) (RHEA:31499)
Cofactors recorded on its proteins: Mn(2+) (14)
Pathways recorded on its proteins:
- Protein modification; protein glycosylation (14)
- Glycolipid biosynthesis (8)

Swiss-Prot proteins (14 in 6 organisms):
- Bos taurus (Bovine): B4GALT1 (P08037), B4GALT3 (Q5EA87)
- Cricetulus griseus (Chinese hamster) (Cricetulus barabensis griseus): B4GALT3 (Q80WN8), B4GALT4 (Q80WN7)
- Homo sapiens (Human): B4GALT1 (P15291), B4GALT3 (O60512), B4GALT4 (O60513)
- Mus musculus (Mouse): B4galt1 (P15535), B4galt3 (Q91YY2), B4galt4 (Q9JJ04)
- Pongo abelii (Sumatran orangutan) (Pongo pygmaeus abelii): B4GALT3 (Q5NVN3)
- Rattus norvegicus (Rat): B4galt1 (P80225), B4galt3 (Q6P768), B4galt4 (Q66HH1)

This is EC 2.4.1.275, neolactotriaosylceramide beta-1,4-galactosyltransferase.
Other names: lactotriaosylceramide beta-1,4-galactosyltransferase
Class: Transferases (EC 2.-.-.-) > Glycosyltransferases (EC 2.4.-.-) > Hexosyltransferases (EC 2.4.1.-)
